hsa-miR-4776-3p
Mus musculus, miRTarBase

Content: experimentally tested microRNA to target interactions; genes are those of the organism named

Weak evidence from HITS-CLIP聽, PMID 24038734 (1):
- Vmp1 (vacuole membrane protein 1)
